LRP8 (Homo sapiens): relations recorded in Comparative Toxicogenomics Database
Pathway Commons computed the links between genes from records about chemicals. Many just mean that two genes share a chemical or a treatment in the cited papers.

LRP8 has its expression controlled by INS [PMID 28628672]; NOG [PMID 27188386]; PIK3CA [PMID 20453058].
LRP8 is affected by 17beta-estradiol [PMID 20660070, 23019147, 31614463]; 2,3,7,8-tetrachlorodibenzodioxine [PMID 20106945, 22298810]; 2-palmitoylglycerol [PMID 37199045]; 3-isobutyl-1-methyl-7H-xanthine [PMID 28628672]; 5-fluorouracil [PMID 16101138]; Arsenic [PMID 25304211, 32525701]; Copper [PMID 20971185, 24690739]; Lactic Acid [PMID 30851411]; N(alpha)-methyl-L-tryptophan [PMID 31054353]; O-methyleugenol [PMID 32234424]; Resveratrol [PMID 19167446]; Tanshinone I [PMID 15849732]; Vincristine [PMID 23649840]; acrylamide [PMID 32763439]; aflatoxin B1 [PMID 20106945, 21632981, 21641981, 22100608]; all-trans-retinoic acid [PMID 21934132, 33167477]; aristolochic acid A [PMID 33212167]; benzo[a]pyrene [PMID 19770486, 20106945, 21632981, 22316170, 26001963, 26238291 and 2 more]; benzo[a]pyrene diol epoxide I [PMID 19150397, 20018196]; benzo[e]pyrene [PMID 30157460]; bis(2-chloroethyl) sulfide [PMID 25102026]; bisphenol A [PMID 28628672, 31601247]; cadmium atom [PMID 35301059]; cisplatin [PMID 27392435]; cobalt dichloride [PMID 19376846, 20105288].
LRP8 is affected by copper(II) sulfate [PMID 19549813]; coumestrol [PMID 19167446]; crotonaldehyde [PMID 20471460]; cyclosporin A [PMID 20106945, 25562108, 27989131]; dexamethasone [PMID 28628672]; dicrotophos [PMID 28302478]; dioxygen [PMID 26516004]; disulfiram [PMID 24690739]; dorsomorphin [PMID 27188386]; doxorubicin [PMID 29803840]; ethyl methanesulfonate [PMID 23649840]; formaldehyde [PMID 23649840]; genistein [PMID 23019147]; indometacin [PMID 28628672]; leflunomide [PMID 28988120]; methapyrilene [PMID 30157460]; methyl methanesulfonate [PMID 23649840, 26011545]; methylarsonous acid [PMID 23487506]; methylmercury chloride [PMID 23179753, 26272509, 27188386, 28001369]; methylparaben [PMID 31745603]; nickel atom [PMID 24768652, 25583101]; panobinostat [PMID 27188386]; paracetamol [PMID 29067470, 33387578]; pesticide [PMID 28396702]; phenylmercury acetate [PMID 27188386].
LRP8 is affected by progesterone [PMID 20660070]; sarin [PMID 19522546]; sodium arsenite [PMID 25493608, 29361514, 34032870]; sulforaphane [PMID 31838189]; thapsigargin [PMID 22378314]; trichostatin A [PMID 27188386, 28542535]; tunicamycin [PMID 22378314, 29453283]; urethane [PMID 28818685]; valproic acid [PMID 23179753, 25979313, 26272509, 27188386, 28001369]; vorinostat [PMID 27188386].